Organism: Arabidopsis thaliana
Source: ATRM (Arabidopsis Transcriptional Regulatory Map)

Repressed targets (1):
- FEZ (AT1G26870), NAC (No Apical Meristem) domain transcriptional regulator superfamily protein: PMID 19081078

Regulon: SMB regulon
Regulator gene: AT1G79580, NAC (No Apical Meristem) domain transcriptional regulator superfamily protein
